A human signalling or metabolic network element (an asterisk marks a variant)

Definition
(IRF1,IRF2,K8) -| IRF3

Steps
Step 1: (IRF1,IRF2,K8) (vIRF1, vIRF2, K8) inhibits IRF3.

Perturbants
  K21653 (IRF1)  vIRF1; KSHV interferon regulatory factor-like protein 1
  K21654 (IRF2)  vIRF2; KSHV interferon regulatory factor-like protein 2
  K21655 (K8)  K8; KSHV E3 SUMO-protein ligase K-bZIP

Genes
  IRF3; interferon regulatory factor 3 (GeneID 3661)

This network is KSHV vIRF1/2 to TLR3-IRF3 signaling pathway.
KEGG network element N00161, Homo sapiens
Type: Pathogen

Network maps
  TLR signaling (nt06517)
  Kaposi sarcoma-associated herpesvirus (KSHV) (nt06164)

Pathways
  Kaposi sarcoma-associated herpesvirus infection (hsa05167)

Diseases
  Kaposi sarcoma (H00041)

References
  Lee HR et al. Modulation of Immune System by Kaposi's Sarcoma-Associated Herpesvirus: Lessons from Viral Evasion Strategies. Front Microbiol 3:44 (2012) doi:10.3389/fmicb.2012.00044
  Liang C et al. Immune evasion in Kaposi's sarcoma-associated herpes virus associated oncogenesis. Semin Cancer Biol 18:423-36 (2008) doi:10.1016/j.semcancer.2008.09.003
  Rezaee SA et al. Kaposi's sarcoma-associated herpesvirus immune modulation: an overview. J Gen Virol 87:1781-804 (2006) doi:10.1099/vir.0.81919-0
  Coscoy L. Immune evasion by Kaposi's sarcoma-associated herpesvirus. Nat Rev Immunol 7:391-401 (2007) doi:10.1038/nri2076
